Members of one enzyme class:

- Transferred entry: 1.4.99.6 (D-arginine dehydrogenase)
- taurine dehydrogenase. taurine + A + H2O = sulfoacetaldehyde + AH2 + NH4(+)
- Transferred entry: 1.4.9.1 (methylamine dehydrogenase (amicyanin))
- Transferred entry: 1.4.9.2 (aralkylamine dehydrogenase (azurin))
- glycine dehydrogenase (cyanide-forming). glycine + 2 A = hydrogen cyanide + 2 AH2 + CO2
- D-arginine dehydrogenase. D-arginine + A + H2O = 5-guanidino-2-oxopentanoate + AH2 + NH4(+)

These make up enzyme class EC 1.4.99.-: Oxidoreductases > Acting on the CH-NH2 group of donors > With other acceptors.
